Model of exogenous melatonin-mediated post-harvest preservation mechanism in fruits and vegetables
Melatonin Is a Potential Target for Improving Post-Harvest Preservation of Fruits and Vegetables. Tao Xu, et al. Front Plant Sci. 2019;10:1388. PMC6831725, F1

Model of exogenous melatonin-mediated post-harvest preservation mechanism in fruits and vegetables. (1) Blue lines and arrows indicate ROS elimination pathway. Melatonin acts psrimarily as a powerful free radical scavenger by increasing the content of antioxidant enzymes, non-enzymatic antioxidants, and the enzymes related to oxidative protein repair, removing excess active oxygen from post-harvest fruits and vegetables, and promoting GABA shunt pathway. Subsequently, the content of hydroxyl radicals and hydrogen peroxide decreases, the degree of membrane lipid peroxidation is reduced, thus protecting cells from oxidative damage and prolonging the shelf-life. (2) Green lines and arrows indicate pathogen response dependent pathway. Exogenous melatonin increases the levels of JA and SA, triggers plant pathogen responses, increases pathogen resistance, and extends the shelf life. (3) Orange lines and arrows indicate post-harvest decay of fruits and vegetables. Diseases or senescence of post-harvest fruits and vegetables produce lots of ROS, lead to lipid peroxidation, and cause post-harvest decay. Red arrows indicate increased levels of each component.
